Source: MetaCyc pathway diagram

Processes:
1. A + MeOH => formaldehyde + A(H2)
   catalysed by: Mdo

Pathway name: methanol oxidation to formaldehyde III

Identifier: PWY-6509
